5alpha-ergosta-7,22-dien-3beta-ol (cpd16792) in ModelSEED biochemistry

Formed in:
- 5alpha-ergosta-7,22-dien-3beta-ol [outside] <=> 5alpha-ergosta-7,22-dien-3beta-ol [inside] (rxn12864)